Organism: Escherichia coli (strain K12)

Member: Lipoprotein signal peptidase, gene lspA (b0027), UniProt P00804, EC 3.4.23.36
  Release of signal peptides from bacterial membrane prolipoproteins. Hydrolyzes -Xaa-Yaa-Zaa-|-(S,diacylglyceryl)Cys-, in which Xaa is hydrophobic (preferably Leu), and Yaa (Ala or Ser) and Zaa (Gly or Ala) have small, neutral side chains. PMID:6368552
  Regulation: Enzyme activity is inhibited by globomycin, a cyclic peptide antibiotic.
  Location: Cell inner membrane; Multi-pass membrane protein
  Function: This protein specifically catalyzes the removal of signal peptides from prolipoproteins.
  Evidence for the pathway: by sequence model

Pathway: lipoprotein biosynthesis (signal peptide cleavage) (protein modification) in Escherichia coli (strain K12).
